Ortholog: sulfofructose kinase
KEGG ortholog K18478
Symbol: yihV
EC: 2.7.1.184

Reactions catalysed:
- ATP + 6-Deoxy-6-sulfo-D-fructose <=> ADP + 6-Deoxy-6-sulfo-D-fructose 1-phosphate (R10970)

Pathways:
- Sulfoquinovose metabolism (map00566)
- Metabolic pathways (map01100)

Modules:
- Sulfoquinovose degradation, sulfoglycolytic Embden-Meyerhof pathway, beta-sulfoquinovose => (S)-DHPS (M01049)

Functional classification:
- Enzymes > 2. Transferases > 2.7  Transferring phosphorus-containing groups > 2.7.1  Phosphotransferases with an alcohol group as acceptor > 2.7.1.184  sulfofructose kinase

Genes in model organisms:
- Escherichia coli K-12 MG1655: yihV

Cross-references:
- COG: COG0524
- GO: 0061594

References:
- Denger K et al. Sulphoglycolysis in Escherichia coli K-12 closes a gap in the biogeochemical sulphur cycle. Nature 507:114-7 (2014) doi:10.1038/nature12947
